Relations of Homo sapiens DRG2 in PhosphoSitePlus, through Pathway Commons

DRG2 has its phosphorylation controlled by CHEK1 [PMID 21851590].